cytochrome P450 C-9 hydroxylase
KEGG ortholog K16379
Symbol: fkbD, rapJ

## Pathways
Type I polyketide structures (map01052)

## Functional classification
KEGG Orthology (KO) > Brite Hierarchies > Protein families: metabolism > Polyketide biosynthesis proteins
Polyketide biosynthesis proteins > Polyketide tailoring proteins > Oxygenase

## References
Schwecke T et al. The biosynthetic gene cluster for the polyketide immunosuppressant rapamycin. Proc Natl Acad Sci U S A 92:7839-43 (1995) PMID:7644502
Molnar I et al. Organisation of the biosynthetic gene cluster for rapamycin in Streptomyces hygroscopicus: analysis of genes flanking the polyketide synthase. Gene 169:1-7 (1996) PMID:8635730 [rapJ]
Wu K et al. The FK520 gene cluster of Streptomyces hygroscopicus var. ascomyceticus (ATCC 14891) contains genes for biosynthesis of unusual polyketide extender units. Gene 251:81-90 (2000) PMID:10863099 [fkbD]
Motamedi H et al. Characterization of methyltransferase and hydroxylase genes involved in the biosynthesis of the immunosuppressants FK506 and FK520. J Bacteriol 178:5243-8 (1996) PMID:8752344 [fkbD]
